Enzyme: Deleted entry
EC 3.4.13.16
Class: Hydrolases > Acting on peptide bonds (peptidases) > Dipeptidases

Comment
- Deleted entry: aspartylphenylalanine dipeptidase

History
- EC 3.4.13.16 created 1989, deleted 1992
